UDP-GalNAc:alpha-D-GalNAc-diphosphoundecaprenol alpha-1,3-N-acetylgalactosaminyltransferase
Rhea reaction RHEA:36759

Enzyme classification: EC 2.4.1.306, UDP-GalNAc:alpha-D-GalNAc-diphosphoundecaprenol alpha-1,3-N-acetylgalactosaminyltransferase
Equation: N-acetyl-alpha-D-galactosaminyl-di-trans,octa-cis-undecaprenyl diphosphate + UDP-N-acetyl-alpha-D-galactosamine = alpha-D-GalNAc-(1->3)-alpha-D-GalNAc-di-trans,octa-cis-undecaprenyl diphosphate + UDP + H(+)
Left side:
- N-acetyl-alpha-D-galactosaminyl-di-trans,octa-cis-undecaprenyl diphosphate [N-acetyl-α-D-galactosaminyl-1-diphospho-ditrans,polycis-undecaprenol(2−)]: CHEBI:74214; formula C63H103NO12P2, charge -2; SMILES CC(=O)N[C@H]1[C@@H](OP(=O)([O-])OP(=O)([O-])OC/C=C(/C)CC/C=C(/C)CC/C=C(/C)CC/C=C(/C)CC/C=C(/C)CC/C=C(/C)CC/C=C(/C)CC/C=C(/C)CC/C=C(\C)CC/C=C(\C)CCC=C(C)C)O[C@H](CO)[C@H](O)[C@@H]1O
- UDP-N-acetyl-alpha-D-galactosamine [UDP-N-acetyl-α-D-galactosamine(2−)]: CHEBI:67138; formula C17H25N3O17P2, charge -2; SMILES CC(=O)N[C@H]1[C@@H](OP(=O)([O-])OP(=O)([O-])OC[C@H]2O[C@@H](n3ccc(=O)[nH]c3=O)[C@H](O)[C@@H]2O)O[C@H](CO)[C@H](O)[C@@H]1O
Right side:
- alpha-D-GalNAc-(1->3)-alpha-D-GalNAc-di-trans,octa-cis-undecaprenyl diphosphate [α-D-GalNAc-(1→3)-α-D-GalNAc-diphospho-ditrans,octacis-undecaprenol(2−)]: CHEBI:73987; formula C71H116N2O17P2, charge -2; SMILES CC(=O)N[C@H]1[C@@H](O[C@H]2[C@@H](O)[C@@H](CO)O[C@H](OP(=O)([O-])OP(=O)([O-])OC/C=C(/C)CC/C=C(/C)CC/C=C(/C)CC/C=C(/C)CC/C=C(/C)CC/C=C(/C)CC/C=C(/C)CC/C=C(/C)CC/C=C(\C)CC/C=C(\C)CCC=C(C)C)[C@@H]2NC(C)=O)O[C@H](CO)[C@H](O)[C@@H]1O
- UDP [UDP(3−)]: CHEBI:58223; formula C9H11N2O12P2, charge -3; SMILES O=c1ccn([C@@H]2O[C@H](COP(=O)([O-])OP(=O)([O-])[O-])[C@@H](O)[C@H]2O)c(=O)[nH]1
- H(+) [hydron]: CHEBI:15378; formula H, charge 1; SMILES [H+]
Reaction SMILES (left to right): CC(=O)N[C@H]1[C@@H](OP(=O)([O-])OP(=O)([O-])OC/C=C(/C)CC/C=C(/C)CC/C=C(/C)CC/C=C(/C)CC/C=C(/C)CC/C=C(/C)CC/C=C(/C)CC/C=C(/C)CC/C=C(\C)CC/C=C(\C)CCC=C(C)C)O[C@H](CO)[C@H](O)[C@@H]1O.CC(=O)N[C@H]1[C@@H](OP(=O)([O-])OP(=O)([O-])OC[C@H]2O[C@@H](N3C=CC(=O)NC3=O)[C@H](O)[C@@H]2O)O[C@H](CO)[C@H](O)[C@@H]1O>>CC(=O)N[C@H]1[C@@H](O[C@H]2[C@@H](O)[C@@H](CO)O[C@H](OP(=O)([O-])OP(=O)([O-])OC/C=C(/C)CC/C=C(/C)CC/C=C(/C)CC/C=C(/C)CC/C=C(/C)CC/C=C(/C)CC/C=C(/C)CC/C=C(/C)CC/C=C(\C)CC/C=C(\C)CCC=C(C)C)[C@@H]2NC(C)=O)O[C@H](CO)[C@H](O)[C@@H]1O.O=C1C=CN([C@@H]2O[C@H](COP(=O)([O-])OP(=O)([O-])[O-])[C@@H](O)[C@H]2O)C(=O)N1.[H+]
Status: approved, chemically balanced.
Cross-references: MetaCyc RXN-14560; KEGG R10435

Enzymes curated in Swiss-Prot (2 proteins, 1 organisms):
- Escherichia coli: wbnH, O-antigen biosynthesis glycosyltransferase WbnH (P0DMP6; experimental; PMID:16630548, PMID:20418877); wbiN, Probable O-antigen biosynthesis glycosyltransferase WbiN (P0DMP7; by similarity)

Literature: PMID:16630548
